lipopolysaccharide, Escherichia coli O111 B4 (part 4 of 12)
Mus musculus, Comparative Toxicogenomics Database, MeSH C440499

- Plant Preparations inhibits the reaction [lipopolysaccharide, Escherichia coli O111 B4 results in increased expression of IL1B mRNA] (PMID 24675710)
- Plant Preparations inhibits the reaction [lipopolysaccharide, Escherichia coli O111 B4 results in increased expression of IL1B protein] (PMID 24675710)
- prunetin inhibits the reaction [lipopolysaccharide, Escherichia coli O111 B4 results in increased expression of IL1B mRNA] (PMID 23597450)
- prunetin inhibits the reaction [lipopolysaccharide, Escherichia coli O111 B4 results in increased expression of IL1B protein] (PMID 23597450)
- Quercetin inhibits the reaction [lipopolysaccharide, Escherichia coli O111 B4 results in increased expression of IL1B mRNA] (PMID 19265175)
- Quercetin inhibits the reaction [lipopolysaccharide, Escherichia coli O111 B4 results in increased expression of IL1B protein] (PMID 23353651)
- Quercetin inhibits the reaction [lipopolysaccharide, Escherichia coli O111 B4 results in increased secretion of IL1B protein] (PMID 19265175)
- Silymarin inhibits the reaction [[Glucose co-treated with lipopolysaccharide, Escherichia coli O111 B4] results in increased secretion of IL1B protein] (PMID 29753610)
- Silymarin inhibits the reaction [[Palmitic Acid co-treated with lipopolysaccharide, Escherichia coli O111 B4] results in increased secretion of IL1B protein] (PMID 29753610)
- SYP-5 compound affects the reaction [[Formaldehyde affects the susceptibility to lipopolysaccharide, Escherichia coli O111 B4] which affects the secretion of IL1B protein] (PMID 37638564)
- tetrahydrocannabivarin 9 inhibits the reaction [lipopolysaccharide, Escherichia coli O111 B4 results in increased expression of IL1B protein] (PMID 27498155)
- tin protoporphyrin IX inhibits the reaction [Plant Extracts inhibits the reaction [lipopolysaccharide, Escherichia coli O111 B4 results in increased secretion of IL1B protein]] (PMID 31029725)
- TOLLIP protein affects the reaction [Quercetin inhibits the reaction [lipopolysaccharide, Escherichia coli O111 B4 results in increased expression of IL1B protein]] (PMID 23353651)
- Tosylphenylalanyl Chloromethyl Ketone inhibits the reaction [lipopolysaccharide, Escherichia coli O111 B4 results in increased expression of IL1B mRNA] (PMID 12010990)
- [trimethyltin hydroxide co-treated with lipopolysaccharide, Escherichia coli O111 B4] results in increased expression of and results in increased secretion of IL1B protein (PMID 33929904)
- trimethyltin hydroxide inhibits the reaction [lipopolysaccharide, Escherichia coli O111 B4 results in increased expression of IL1B mRNA] (PMID 33929904)
- vinpocetine inhibits the reaction [lipopolysaccharide, Escherichia coli O111 B4 results in increased expression of IL1B protein] (PMID 25980587)
- wogonin inhibits the reaction [lipopolysaccharide, Escherichia coli O111 B4 results in increased expression of IL1B protein] (PMID 26213241)
- 2-(7-(3,4-dimethoxyphenyl)imidazo(1,2-c)pyrimidin-5-ylamino)nicotinamide inhibits the reaction [lipopolysaccharide, Escherichia coli O111 B4 results in increased expression of IL1RN protein] (PMID 35681471)
- Chloroquine inhibits the reaction [lipopolysaccharide, Escherichia coli O111 B4 results in increased secretion of IL2 protein] (PMID 22341560)
- monodansylcadaverine inhibits the reaction [lipopolysaccharide, Escherichia coli O111 B4 results in increased secretion of IL2 protein] (PMID 22341560)
- MYD88 protein affects the reaction [lipopolysaccharide, Escherichia coli O111 B4 results in increased secretion of IL2 protein] (PMID 22341560)
- N'-(3,4-dihydroxybenzylidene)-3-hydroxy-2-naphthahydrazide inhibits the reaction [lipopolysaccharide, Escherichia coli O111 B4 results in increased secretion of IL2 protein] (PMID 22341560)
- TICAM2 protein affects the reaction [lipopolysaccharide, Escherichia coli O111 B4 results in increased secretion of IL2 protein] (PMID 22341560)
- 2,7-dioxo-2,7-dihydro-3H-naphtho(1,2,3-de)quinoline-1-carboxylate inhibits the reaction [[lipopolysaccharide, Escherichia coli O111 B4 co-treated with TNF protein] results in increased expression of IL23A mRNA] (PMID 30240693)
- 2,7-dioxo-2,7-dihydro-3H-naphtho(1,2,3-de)quinoline-1-carboxylate inhibits the reaction [[lipopolysaccharide, Escherichia coli O111 B4 co-treated with TNF protein] results in increased secretion of IL23A protein] (PMID 30240693)
- Berberine inhibits the reaction [[lipopolysaccharide, Escherichia coli O111 B4 co-treated with TNF protein] results in increased expression of IL23A mRNA] (PMID 30240693)
- Berberine inhibits the reaction [[lipopolysaccharide, Escherichia coli O111 B4 co-treated with TNF protein] results in increased secretion of IL23A protein] (PMID 30240693)
- Cadmium Chloride inhibits the reaction [lipopolysaccharide, Escherichia coli O111 B4 results in decreased secretion of IL23A protein] (PMID 24583143)
- [lipopolysaccharide, Escherichia coli O111 B4 co-treated with TNF protein] results in increased expression of IL23A mRNA (PMID 30240693)
- [lipopolysaccharide, Escherichia coli O111 B4 co-treated with TNF protein] results in increased secretion of IL23A protein (PMID 30240693)
- lipopolysaccharide, Escherichia coli O111 B4 inhibits the reaction [Cadmium Chloride results in increased secretion of IL23A protein] (PMID 24583143)
- MIR23A mRNA inhibits the reaction [[lipopolysaccharide, Escherichia coli O111 B4 co-treated with TNF protein] results in increased expression of IL23A mRNA] (PMID 30240693)
- MIR23A mRNA inhibits the reaction [[lipopolysaccharide, Escherichia coli O111 B4 co-treated with TNF protein] results in increased secretion of IL23A protein] (PMID 30240693)
- Caffeine inhibits the reaction [lipopolysaccharide, Escherichia coli O111 B4 results in increased expression of IL3 mRNA] (PMID 26852703)
- Chloroquine inhibits the reaction [lipopolysaccharide, Escherichia coli O111 B4 results in increased secretion of IL3 protein] (PMID 22341560)
- monodansylcadaverine inhibits the reaction [lipopolysaccharide, Escherichia coli O111 B4 results in increased secretion of IL3 protein] (PMID 22341560)
- N'-(3,4-dihydroxybenzylidene)-3-hydroxy-2-naphthahydrazide inhibits the reaction [lipopolysaccharide, Escherichia coli O111 B4 results in increased secretion of IL3 protein] (PMID 22341560)
- TICAM2 protein affects the reaction [lipopolysaccharide, Escherichia coli O111 B4 results in increased secretion of IL3 protein] (PMID 22341560)
- vinpocetine inhibits the reaction [lipopolysaccharide, Escherichia coli O111 B4 results in increased expression of IL33 protein] (PMID 25980587)
- Chloroquine inhibits the reaction [lipopolysaccharide, Escherichia coli O111 B4 results in increased secretion of IL4 protein] (PMID 22341560)
- [lipopolysaccharide, Escherichia coli O111 B4 co-treated with Okadaic Acid co-treated with Fingolimod Hydrochloride] results in decreased expression of and results in decreased secretion of IL4 protein (PMID 33069748)
- [lipopolysaccharide, Escherichia coli O111 B4 co-treated with Okadaic Acid] results in decreased expression of and results in decreased secretion of IL4 protein (PMID 33069748)
- monodansylcadaverine inhibits the reaction [lipopolysaccharide, Escherichia coli O111 B4 results in increased secretion of IL4 protein] (PMID 22341560)
- MYD88 protein affects the reaction [lipopolysaccharide, Escherichia coli O111 B4 results in increased secretion of IL4 protein] (PMID 22341560)
- N'-(3,4-dihydroxybenzylidene)-3-hydroxy-2-naphthahydrazide inhibits the reaction [lipopolysaccharide, Escherichia coli O111 B4 results in increased secretion of IL4 protein] (PMID 22341560)
- SFTPA1 protein promotes the reaction [lipopolysaccharide, Escherichia coli O111 B4 results in increased expression of IL4 mRNA] (PMID 21865055)
- TICAM2 protein affects the reaction [lipopolysaccharide, Escherichia coli O111 B4 results in increased secretion of IL4 protein] (PMID 22341560)
- GSK-J4 inhibits the reaction [lipopolysaccharide, Escherichia coli O111 B4 results in decreased expression of IL4I1 mRNA] (PMID 36537648)
- GSK-J4 inhibits the reaction [lipopolysaccharide, Escherichia coli O111 B4 results in decreased expression of IL4I1 protein] (PMID 36537648)
- IL4I1 protein inhibits the reaction [lipopolysaccharide, Escherichia coli O111 B4 results in increased expression of NOS2 protein] (PMID 36537648)
- IL4I1 protein results in increased susceptibility to lipopolysaccharide, Escherichia coli O111 B4 (PMID 36537648)
- [lipopolysaccharide, Escherichia coli O111 B4 co-treated with IL4I1 protein] results in increased expression of MRC1 protein (PMID 36537648)
- Curcumin inhibits the reaction [[Ovalbumin co-treated with lipopolysaccharide, Escherichia coli O111 B4] results in increased expression of IL5 protein] (PMID 34998855)
- [Dexamethasone co-treated with Curcumin] inhibits the reaction [[Ovalbumin co-treated with lipopolysaccharide, Escherichia coli O111 B4] results in increased expression of IL5 protein] (PMID 34998855)
- [Ovalbumin co-treated with lipopolysaccharide, Escherichia coli O111 B4] results in increased expression of IL5 protein (PMID 34998855)
- 18alpha-glycyrrhetinic acid inhibits the reaction [lipopolysaccharide, Escherichia coli O111 B4 results in increased secretion of IL6 protein] (PMID 21644799)
- 2',4'-dihydroxy-6'-methoxy-3',5'-dimethylchalcone inhibits the reaction [lipopolysaccharide, Escherichia coli O111 B4 results in increased secretion of IL6 protein] (PMID 31029725)
- 2-(4-morpholinyl)-8-phenyl-4H-1-benzopyran-4-one inhibits the reaction [lipopolysaccharide, Escherichia coli O111 B4 results in increased expression of IL6 protein] (PMID 38729284)
- 2-(7-(3,4-dimethoxyphenyl)imidazo(1,2-c)pyrimidin-5-ylamino)nicotinamide inhibits the reaction [lipopolysaccharide, Escherichia coli O111 B4 results in increased expression of IL6 mRNA] (PMID 35681471)
- 2,7-dioxo-2,7-dihydro-3H-naphtho(1,2,3-de)quinoline-1-carboxylate inhibits the reaction [[lipopolysaccharide, Escherichia coli O111 B4 co-treated with TNF protein] results in increased expression of IL6 mRNA] (PMID 30240693)
- 2,7-dioxo-2,7-dihydro-3H-naphtho(1,2,3-de)quinoline-1-carboxylate inhibits the reaction [[lipopolysaccharide, Escherichia coli O111 B4 co-treated with TNF protein] results in increased secretion of IL6 protein] (PMID 30240693)
- [3,4-di-O-caffeoylquinic acid co-treated with 3,5-dicaffeoylquinic acid co-treated with 4,5-dicaffeoyl quinic acid] inhibits the reaction [lipopolysaccharide, Escherichia coli O111 B4 results in increased expression of IL6 mRNA] (PMID 30654100)
- [3,4-di-O-caffeoylquinic acid co-treated with 3,5-dicaffeoylquinic acid co-treated with 4,5-dicaffeoyl quinic acid] inhibits the reaction [lipopolysaccharide, Escherichia coli O111 B4 results in increased expression of IL6 protein] (PMID 30654100)
- 5,6,7-trimethoxyflavone inhibits the reaction [lipopolysaccharide, Escherichia coli O111 B4 results in increased expression of IL6 mRNA] (PMID 24161485)
- 5,6,7-trimethoxyflavone inhibits the reaction [lipopolysaccharide, Escherichia coli O111 B4 results in increased expression of IL6 protein] (PMID 24161485)
- alkannin inhibits the reaction [lipopolysaccharide, Escherichia coli O111 B4 results in increased expression of IL6 protein] (PMID 30924981)
- alpha-cyano-(3,4-dihydroxy)-N-benzylcinnamide inhibits the reaction [lipopolysaccharide, Escherichia coli O111 B4 results in increased secretion of IL6 protein] (PMID 21426947)
- arachidonyl dopamine inhibits the reaction [lipopolysaccharide, Escherichia coli O111 B4 results in increased expression of IL6 protein] (PMID 32385136)
- arctigenin inhibits the reaction [lipopolysaccharide, Escherichia coli O111 B4 results in increased secretion of IL6 protein] (PMID 21426947)
- Berberine inhibits the reaction [[lipopolysaccharide, Escherichia coli O111 B4 co-treated with TNF protein] results in increased expression of IL6 mRNA] (PMID 30240693)
- Berberine inhibits the reaction [[lipopolysaccharide, Escherichia coli O111 B4 co-treated with TNF protein] results in increased secretion of IL6 protein] (PMID 30240693)
- [bicyclol binds to MYD88 protein] inhibits the reaction [lipopolysaccharide, Escherichia coli O111 B4 results in increased secretion of IL6 protein] (PMID 38735591)
- bicyclol inhibits the reaction [lipopolysaccharide, Escherichia coli O111 B4 results in increased expression of and results in increased secretion of IL6 protein] (PMID 38735591)
- bicyclol inhibits the reaction [lipopolysaccharide, Escherichia coli O111 B4 results in increased expression of IL6 mRNA] (PMID 38735591)
- bisphenol A inhibits the reaction [lipopolysaccharide, Escherichia coli O111 B4 results in increased secretion of IL6 protein] (PMID 31416231)
- Caffeine inhibits the reaction [lipopolysaccharide, Escherichia coli O111 B4 results in increased expression of IL6 mRNA] (PMID 26852703)
- Chloroquine inhibits the reaction [lipopolysaccharide, Escherichia coli O111 B4 results in increased secretion of IL6 protein] (PMID 22341560)
- cinnamaldehyde inhibits the reaction [lipopolysaccharide, Escherichia coli O111 B4 results in increased secretion of IL6 protein] (PMID 17868967)
- cirsilineol inhibits the reaction [lipopolysaccharide, Escherichia coli O111 B4 results in increased expression of IL6 mRNA] (PMID 33949057)
- cirsilineol inhibits the reaction [lipopolysaccharide, Escherichia coli O111 B4 results in increased expression of IL6 protein] (PMID 33949057)
- Curcumin inhibits the reaction [lipopolysaccharide, Escherichia coli O111 B4 results in increased expression of IL6 mRNA] (PMID 25387343)
- Dexamethasone inhibits the reaction [lipopolysaccharide, Escherichia coli O111 B4 results in increased expression of IL6 mRNA] (PMID 38729284)
- Dexamethasone inhibits the reaction [lipopolysaccharide, Escherichia coli O111 B4 results in increased expression of IL6 protein] (PMID 30924981, 38729284)
- diallyl disulfide inhibits the reaction [lipopolysaccharide, Escherichia coli O111 B4 results in increased expression of IL6 mRNA] (PMID 34896185)
- Dihydrotestosterone inhibits the reaction [lipopolysaccharide, Escherichia coli O111 B4 results in increased secretion of IL6 protein] (PMID 31416231)
- Dronabinol inhibits the reaction [lipopolysaccharide, Escherichia coli O111 B4 results in increased expression of IL6 mRNA] (PMID 32385136)
- Dronabinol inhibits the reaction [lipopolysaccharide, Escherichia coli O111 B4 results in increased expression of IL6 protein] (PMID 32385136)
- Estradiol inhibits the reaction [lipopolysaccharide, Escherichia coli O111 B4 results in increased secretion of IL6 protein] (PMID 31416231)
- ethyl 6-(N-(2-chloro-4-fluorophenyl)sulfamoyl)cyclohex-1-ene-1-carboxylate inhibits the reaction [lipopolysaccharide, Escherichia coli O111 B4 results in increased expression of IL6 protein] (PMID 34516974)
- fasudil inhibits the reaction [lipopolysaccharide, Escherichia coli O111 B4 results in increased expression of IL6 protein] (PMID 30924981)
- Flutamide inhibits the reaction [Dihydrotestosterone inhibits the reaction [lipopolysaccharide, Escherichia coli O111 B4 results in increased secretion of IL6 protein]] (PMID 31416231)
- [forsythiaside co-treated with 2-(4-morpholinyl)-8-phenyl-4H-1-benzopyran-4-one] inhibits the reaction [lipopolysaccharide, Escherichia coli O111 B4 results in increased expression of IL6 protein] (PMID 38729284)
- forsythiaside inhibits the reaction [lipopolysaccharide, Escherichia coli O111 B4 results in increased expression of IL6 mRNA] (PMID 38729284)
- forsythiaside inhibits the reaction [lipopolysaccharide, Escherichia coli O111 B4 results in increased expression of IL6 protein] (PMID 38729284)
- [Galactose co-treated with lipopolysaccharide, Escherichia coli O111 B4] results in increased expression of IL6 protein (PMID 23535186)
- geldanamycin inhibits the reaction [lipopolysaccharide, Escherichia coli O111 B4 results in increased expression of IL6 mRNA] (PMID 12571865)
- Genistein analog inhibits the reaction [lipopolysaccharide, Escherichia coli O111 B4 results in increased expression of IL6 protein] (PMID 25447760)
- [Glucose co-treated with lipopolysaccharide, Escherichia coli O111 B4] results in increased secretion of IL6 protein (PMID 29753610)
- Glycyrrhizic Acid inhibits the reaction [lipopolysaccharide, Escherichia coli O111 B4 results in increased secretion of IL6 protein] (PMID 21644799)
- GSK-J4 inhibits the reaction [lipopolysaccharide, Escherichia coli O111 B4 results in increased expression of and results in increased secretion of IL6 protein] (PMID 36537648)
- harpagide inhibits the reaction [lipopolysaccharide, Escherichia coli O111 B4 results in increased expression of IL6 protein] (PMID 34516974)
- [imoxin co-treated with lipopolysaccharide, Escherichia coli O111 B4] results in decreased expression of IL6 mRNA (PMID 30548229)
- isoliquiritigenin inhibits the reaction [lipopolysaccharide, Escherichia coli O111 B4 results in increased expression of IL6 mRNA] (PMID 18295200)
- isoliquiritigenin inhibits the reaction [lipopolysaccharide, Escherichia coli O111 B4 results in increased secretion of IL6 protein] (PMID 18295200)
- (+)-JQ1 compound inhibits the reaction [lipopolysaccharide, Escherichia coli O111 B4 results in increased expression of IL6 mRNA] (PMID 24799421)
- (+)-JQ1 compound inhibits the reaction [lipopolysaccharide, Escherichia coli O111 B4 results in increased expression of IL6 protein] (PMID 23420887)
- kaempferol inhibits the reaction [lipopolysaccharide, Escherichia coli O111 B4 results in increased expression of IL6 protein] (PMID 38823539)
- labdanolic acid methyl ester inhibits the reaction [lipopolysaccharide, Escherichia coli O111 B4 results in increased expression of IL6 mRNA] (PMID 22036724)
- labdanolic acid methyl ester inhibits the reaction [lipopolysaccharide, Escherichia coli O111 B4 results in increased expression of IL6 protein] (PMID 22036724)
- [lipopolysaccharide, Escherichia coli O111 B4 co-treated with Okadaic Acid co-treated with Fingolimod Hydrochloride] results in increased expression of and results in increased secretion of IL6 protein (PMID 33069748)
- [lipopolysaccharide, Escherichia coli O111 B4 co-treated with Okadaic Acid] results in increased expression of and results in increased secretion of IL6 protein (PMID 33069748)
- [lipopolysaccharide, Escherichia coli O111 B4 co-treated with TNF protein] results in increased expression of IL6 mRNA (PMID 30240693)
- [lipopolysaccharide, Escherichia coli O111 B4 co-treated with TNF protein] results in increased secretion of IL6 protein (PMID 30240693)
- lipopolysaccharide, Escherichia coli O111 B4 promotes the reaction [roridin A results in increased expression of IL6 mRNA] (PMID 17483119)
- lipopolysaccharide, Escherichia coli O111 B4 results in increased expression of and results in increased secretion of IL6 protein (PMID 28606428, 33069748, 34717031)
- manganese chloride promotes the reaction [lipopolysaccharide, Escherichia coli O111 B4 results in increased expression of IL6 mRNA] (PMID 21963524)
- manganese chloride promotes the reaction [lipopolysaccharide, Escherichia coli O111 B4 results in increased expression of IL6 protein] (PMID 21963524)
- mangiferin analog inhibits the reaction [lipopolysaccharide, Escherichia coli O111 B4 results in increased secretion of IL6 protein] (PMID 27474068)
- MIR23A mRNA inhibits the reaction [[lipopolysaccharide, Escherichia coli O111 B4 co-treated with TNF protein] results in increased expression of IL6 mRNA] (PMID 30240693)
- MIR23A mRNA inhibits the reaction [[lipopolysaccharide, Escherichia coli O111 B4 co-treated with TNF protein] results in increased secretion of IL6 protein] (PMID 30240693)
- monodansylcadaverine inhibits the reaction [lipopolysaccharide, Escherichia coli O111 B4 results in increased secretion of IL6 protein] (PMID 22341560)
- MYD88 protein affects the reaction [lipopolysaccharide, Escherichia coli O111 B4 results in increased secretion of IL6 protein] (PMID 22341560)
- N'-(3,4-dihydroxybenzylidene)-3-hydroxy-2-naphthahydrazide inhibits the reaction [lipopolysaccharide, Escherichia coli O111 B4 results in increased secretion of IL6 protein] (PMID 22341560)
- NFE2L2 gene mutant form inhibits the reaction [phenethyl isothiocyanate inhibits the reaction [lipopolysaccharide, Escherichia coli O111 B4 results in increased secretion of IL6 protein]] (PMID 25387343)
- N-(N-(3,5-difluorophenacetyl)alanyl)phenylglycine tert-butyl ester inhibits the reaction [lipopolysaccharide, Escherichia coli O111 B4 results in increased secretion of IL6 protein] (PMID 21843347)
- phenethyl isothiocyanate inhibits the reaction [lipopolysaccharide, Escherichia coli O111 B4 results in increased expression of IL6 mRNA] (PMID 25387343)
- phenethyl isothiocyanate inhibits the reaction [lipopolysaccharide, Escherichia coli O111 B4 results in increased secretion of IL6 protein] (PMID 25387343)
- pipoxolan inhibits the reaction [lipopolysaccharide, Escherichia coli O111 B4 results in increased secretion of IL6 protein] (PMID 32677756)
- Plant Extracts inhibits the reaction [lipopolysaccharide, Escherichia coli O111 B4 results in increased expression of IL6 mRNA] (PMID 21537903, 27546299, 31029725)
- Plant Extracts inhibits the reaction [lipopolysaccharide, Escherichia coli O111 B4 results in increased expression of IL6 protein] (PMID 21537903)
- Plant Extracts inhibits the reaction [lipopolysaccharide, Escherichia coli O111 B4 results in increased secretion of IL6 protein] (PMID 21600571, 27546299, 31029725)
- Plant Preparations inhibits the reaction [lipopolysaccharide, Escherichia coli O111 B4 results in increased expression of IL6 mRNA] (PMID 24675710)
- Plant Preparations inhibits the reaction [lipopolysaccharide, Escherichia coli O111 B4 results in increased expression of IL6 protein] (PMID 24675710)
- prunetin inhibits the reaction [lipopolysaccharide, Escherichia coli O111 B4 results in increased expression of IL6 mRNA] (PMID 23597450)
- prunetin inhibits the reaction [lipopolysaccharide, Escherichia coli O111 B4 results in increased expression of IL6 protein] (PMID 23597450)
- Quercetin inhibits the reaction [lipopolysaccharide, Escherichia coli O111 B4 results in increased expression of IL6 protein] (PMID 23353651)
- Resveratrol analog inhibits the reaction [lipopolysaccharide, Escherichia coli O111 B4 results in increased expression of IL6 mRNA] (PMID 30993381)
- Resveratrol inhibits the reaction [lipopolysaccharide, Escherichia coli O111 B4 results in increased expression of IL6 protein] (PMID 24802390)
- roridin A promotes the reaction [lipopolysaccharide, Escherichia coli O111 B4 results in increased expression of IL6 mRNA] (PMID 17483119)
- scoparone inhibits the reaction [[Galactose co-treated with lipopolysaccharide, Escherichia coli O111 B4] results in increased expression of IL6 protein] (PMID 23535186)
- Silymarin inhibits the reaction [[Glucose co-treated with lipopolysaccharide, Escherichia coli O111 B4] results in increased secretion of IL6 protein] (PMID 29753610)
- Tamoxifen inhibits the reaction [bisphenol A inhibits the reaction [lipopolysaccharide, Escherichia coli O111 B4 results in increased secretion of IL6 protein]] (PMID 31416231)
- Tamoxifen inhibits the reaction [Estradiol inhibits the reaction [lipopolysaccharide, Escherichia coli O111 B4 results in increased secretion of IL6 protein]] (PMID 31416231)
- TICAM2 protein affects the reaction [lipopolysaccharide, Escherichia coli O111 B4 results in increased secretion of IL6 protein] (PMID 22341560)
- tin protoporphyrin IX inhibits the reaction [manganese chloride promotes the reaction [lipopolysaccharide, Escherichia coli O111 B4 results in increased expression of IL6 mRNA]] (PMID 21963524)
- tin protoporphyrin IX inhibits the reaction [Plant Extracts inhibits the reaction [lipopolysaccharide, Escherichia coli O111 B4 results in increased secretion of IL6 protein]] (PMID 31029725)
- TOLLIP protein affects the reaction [Quercetin inhibits the reaction [lipopolysaccharide, Escherichia coli O111 B4 results in increased expression of IL6 protein]] (PMID 23353651)
- triclocarban inhibits the reaction [lipopolysaccharide, Escherichia coli O111 B4 results in increased secretion of IL6 protein] (PMID 21741984)
- Verteporfin inhibits the reaction [lipopolysaccharide, Escherichia coli O111 B4 results in increased expression of IL6 mRNA] (PMID 31812773)
- Verteporfin inhibits the reaction [lipopolysaccharide, Escherichia coli O111 B4 results in increased expression of IL6 protein] (PMID 31812773)
- zerumbone inhibits the reaction [lipopolysaccharide, Escherichia coli O111 B4 results in increased expression of IL6 protein] (PMID 28442377)
- zinc protoporphyrin inhibits the reaction [manganese chloride promotes the reaction [lipopolysaccharide, Escherichia coli O111 B4 results in increased expression of IL6 protein]] (PMID 21963524)
- zingerone inhibits the reaction [lipopolysaccharide, Escherichia coli O111 B4 results in increased expression of IL6 protein] (PMID 29289488)
- lipopolysaccharide, Escherichia coli O111 B4 inhibits the reaction [Glucose results in increased expression of INS2 mRNA alternative form] (PMID 22558381)
- TLR4 affects the reaction [lipopolysaccharide, Escherichia coli O111 B4 inhibits the reaction [Glucose results in increased expression of INS2 mRNA alternative form]] (PMID 22558381)
- deoxynivalenol inhibits the reaction [lipopolysaccharide, Escherichia coli O111 B4 results in increased phosphorylation of IRAK1 protein] (PMID 26961612)
- Glycyrrhetinic Acid inhibits the reaction [[lipopolysaccharide, Escherichia coli O111 B4 co-treated with Galactosamine] promotes the reaction [TRAF6 protein binds to IRAK1 protein]] (PMID 28213090)
- [lipopolysaccharide, Escherichia coli O111 B4 co-treated with Galactosamine] promotes the reaction [TRAF6 protein binds to IRAK1 protein] (PMID 28213090)
- [lipopolysaccharide, Escherichia coli O111 B4 co-treated with Galactosamine] results in increased expression of IRAK1 protein (PMID 28213090)
- [Glycyrrhetinic Acid co-treated with lipopolysaccharide, Escherichia coli O111 B4] results in increased expression of IRAK3 mRNA (PMID 28213090)
- IRAK3 protein promotes the reaction [Glycyrrhetinic Acid inhibits the reaction [lipopolysaccharide, Escherichia coli O111 B4 results in increased secretion of TNF protein]] (PMID 28213090)
- Chloroquine inhibits the reaction [lipopolysaccharide, Escherichia coli O111 B4 results in increased degradation of IRF3 protein] (PMID 22341560)
- Drugs, Chinese Herbal affects the reaction [lipopolysaccharide, Escherichia coli O111 B4 affects the phosphorylation of IRF3 protein] (PMID 23178662)
- hydroquinone inhibits the reaction [lipopolysaccharide, Escherichia coli O111 B4 results in increased phosphorylation of IRF3 protein] (PMID 28883758)
- [lipopolysaccharide, Escherichia coli O111 B4 co-treated with Galactose] results in increased phosphorylation of IRF3 protein (PMID 23535186)
- LRCH4 protein promotes the reaction [lipopolysaccharide, Escherichia coli O111 B4 results in increased expression of IRF3 protein modified form] (PMID 30523158)
- monodansylcadaverine inhibits the reaction [lipopolysaccharide, Escherichia coli O111 B4 results in increased degradation of IRF3 protein] (PMID 22341560)
- N'-(3,4-dihydroxybenzylidene)-3-hydroxy-2-naphthahydrazide inhibits the reaction [lipopolysaccharide, Escherichia coli O111 B4 results in increased degradation of IRF3 protein] (PMID 22341560)
- scoparone inhibits the reaction [[lipopolysaccharide, Escherichia coli O111 B4 co-treated with Galactose] results in increased phosphorylation of IRF3 protein] (PMID 23535186)
- zingerone inhibits the reaction [lipopolysaccharide, Escherichia coli O111 B4 results in increased phosphorylation of IRF3 protein] (PMID 29289488)
- pyrazolanthrone inhibits the reaction [lipopolysaccharide, Escherichia coli O111 B4 results in increased expression of JAG1 mRNA] (PMID 21843347)
- pipoxolan inhibits the reaction [lipopolysaccharide, Escherichia coli O111 B4 results in increased phosphorylation of JAK1 protein] (PMID 32677756)
- [Verteporfin co-treated with lipopolysaccharide, Escherichia coli O111 B4] results in decreased expression of JAK1 protein (PMID 31812773)
- arctigenin inhibits the reaction [lipopolysaccharide, Escherichia coli O111 B4 results in increased phosphorylation of JAK2 protein] (PMID 21426947)
- coniferaldehyde inhibits the reaction [lipopolysaccharide, Escherichia coli O111 B4 results in increased phosphorylation of JAK2 protein] (PMID 27378624)
- pipoxolan inhibits the reaction [lipopolysaccharide, Escherichia coli O111 B4 results in increased phosphorylation of JAK2 protein] (PMID 32677756)
- [Verteporfin co-treated with lipopolysaccharide, Escherichia coli O111 B4] results in decreased expression of JAK2 protein (PMID 31812773)
- 5,6,7-trimethoxyflavone inhibits the reaction [lipopolysaccharide, Escherichia coli O111 B4 affects the localization of JUN protein] (PMID 24161485)
- alpha-chaconine inhibits the reaction [lipopolysaccharide, Escherichia coli O111 B4 results in increased expression of and affects the localization of JUN protein] (PMID 25913072)
